Slc35d3: innate immunity interactions
Curated in InnateDB. Organism: Mus musculus.

Slc35d3 interacts with Tal1 (physical association; Slc35d3 dna). chromatin immunoprecipitation assay, hematopoietic progenitor cell, hematopoietic cell line, PMID 19346495